A KEGG ortholog group

Functional classification
  KEGG Orthology (KO) > Brite Hierarchies > Protein families: genetic information processing > Ribosome biogenesis
  KEGG Orthology (KO) > Brite Hierarchies > RNA family > Non-coding RNAs
  Ribosome biogenesis > Related small nucleolar RNAs > Box H/ACA snoRNAs > SnoRNAs act as guides for pseudouridynation
  Non-coding RNAs > Small nucleolar RNA

The ortholog described above: small nucleolar RNA SNORA35
KEGG ortholog K28336
Symbol: SNORA35

Genes in model organisms
  Homo sapiens (human): SNORA35B, 124900501, SNORA35
  Mus musculus (house mouse): Snora35, Gm25107
  Rattus norvegicus (rat): Snora35, Snora35b
  Danio rerio (zebrafish): 137488386

References
  Kiss AM et al. Human box H/ACA pseudouridylation guide RNA machinery. Mol Cell Biol 24:5797-807 (2004) PMID:15199136
